Reaction: L-Glutamylglycylglycine + 4-nitroaniline = glycylglycine + gamma-glutamyl-p-nitroanilide
Not balanced or not checked.
Compounds:
- L-Glutamylglycylglycine (MNXM164870; sabiorkM:25327)
- 4-nitroaniline (MNXM2087; chebi:17064), C6H6N2O2, charge 0, SMILES NC1=CC=C([N+](=O)[O-])C=C1
- glycylglycine (MNXM727715; chebi:356445), C4H8N2O3, charge 0, SMILES [NH3+]CC(=O)NCC(=O)[O-]
- gamma-glutamyl-p-nitroanilide (MNXM89534; metacycM:CPD-9385), C11H13N3O5, charge 0, SMILES [NH3+][C@@H](CCC(=O)NC1=CC=C([N+](=O)[O-])C=C1)C(=O)[O-]

The same reaction in each source database:
- SABIO-RK: Glycylglycine + L-gamma-Glutamyl-p-nitroanilide = 4-Nitroaniline + L-Glutamylglycylglycine

Names: gamma-glutamyltransferase
EC numbers: 2.3.2.2 (gamma-glutamyltransferase)
Source identifiers: SABIO-RK 10412
MetaNetX MNXR129696
